Complex: GHR-HMGN1 complex
Species: Homo sapiens
Database: CORUM
Description: Following growth hormone (GH) stimulation GHR rapidly translocates to the nucleus in RL95-2 and MCF-10A cells. Co-immunoprecipitation showed that HMGN1 associates with the GHR in the nucleus. This co-localisation correlates with changes in expression of a subset of known gene targets of HMGN1. The results suggest that GHR nuclear translocation might mediate GH actions via interaction with chromatin factors that then drive changes in specific downstream transcriptional programs (PMID: 37043098). The growth hormone receptor GHR is post-translationally cleaved to produce soluble growth hormone-binding protein GHBP. The protein in this complex is GHR.
Functions: nucleus; regulation of DNA-templated transcription; cytokine-mediated signaling pathway; growth hormone receptor signaling pathway
Disease: The results have potential clinical relevance, with the strong correlation between GHR in the nucleus and increased carcinogenesis (PMID: 37043098).
Cell line: RL95-2 cells
Purification: coimmunoprecipitation
Reference: PMID 37043098

Subunits (2):
- HMGN1 (high mobility group nucleosome binding domain 1): Non-histone chromosomal protein HMG-14
- GHR (growth hormone receptor): Growth hormone receptor
